# 2,6-Dinitrotoluene
KEGG compound C11008
Also called: 2,6-DNT

## Properties
Formula: C7H6N2O4
Exact mass: 182.0328
Mol weight: 182.13

## Cross-references
CAS: 606-20-2
PubChem: 13191
NIKKAJI: J2.076A
